N-acylneuraminate cytidylyltransferase (gene CMAS, UniProt Q8NFW8, HMDBP00399, locus 12p12.1); also called CMP-N-acetylneuraminic acid synthase, CMP-NeuNAc synthase

Organism: Homo sapiens
Type: enzyme
EC: 2.7.7.43
Location: Nucleus
General function: Involved in lipopolysaccharide biosynthetic process
Specific function: Catalyzes the activation of N-acetylneuraminic acid (NeuNAc) to cytidine 5'-monophosphate N-acetylneuraminic acid (CMP-NeuNAc), a substrate required for the addition of sialic acid. Has some activity toward NeuNAc, N-glycolylneuraminic acid (Neu5Gc) or 2-keto-3-deoxy-D-glycero-D-galacto-nononic acid (KDN).
Domains: CTP_transf_3 (PF02348)

Reactions:
reaction R01117 (experimental data)
reaction R04215 (experimental data)

Associated metabolites:
N-Acetylneuraminic acid; Cytidine 5'-monophosphate-N-acetylneuraminic acid; 3-Deoxy-D-glycero-D-galacto-2-nonulosonic acid; N-Glycolylneuraminic acid; Cytidine triphosphate; Pyrophosphate; Phosphate; Cytidine monophosphate; CMP-N-glycoloylneuraminate

Pathways:
Amino sugar and nucleotide sugar metabolism (map00520); Amino Sugar Metabolism (SMP00045); G(M2)-Gangliosidosis: Variant B, Tay-sachs disease (SMP00534); N-acetylneuraminate metabolism; Salla Disease/Infantile Sialic Acid Storage Disease (SMP00240); Sialuria or French Type Sialuria (SMP00216); Tay-Sachs Disease (SMP00390)

Gene Ontology:
Biological process: lipopolysaccharide biosynthetic process; N-acetylneuraminate metabolic process
Cellular component: nucleus
Molecular function: N-acylneuraminate cytidylyltransferase activity
Process: metabolic process; lipid metabolic process; lipid biosynthetic process; lipopolysaccharide biosynthetic process; primary metabolic process

References:
PMID 14702039, PMID 15489334, PMID 17974005, PMID 11602804